A glycan

Properties
- Composition: (Glc)2 (GlcA)1 (GlcNAc)1 (Qui3NAcyl)1 (*)2

This glycan is (Glc)2 (GlcA)1 (GlcNAc)1 (Qui3NAcyl)1 (*)2.
KEGG glycan G12742

Comment
- Qui3NAcyl:3,6-dideoxy-3-[(R)-3-hydroxybutyramido]-D-glucose

References
- Katzenellenbogen E et al. Structural study and serological characterisation of the O-specific polysaccharide of Hafnia alvei PCM 1185, another Hafnia O-antigen that contains 3,6-dideoxy-3-[(R)-3-hydroxybutyramido]-D-glucose. Carbohydr Res 293:61-70 (1996) PMID:8916544
